RHEA:10848: ABC-type alpha-factor-pheromone transporter

Enzyme classification: EC 7.4.2.7, ABC-type alpha-factor-pheromone transporter
Equation: an [alpha-factor](in) + ATP + H2O = an [alpha-factor](out) + ADP + phosphate + H(+)
Left side:
- an [alpha-factor] (inside): GENERIC:11611; reactive part an L-alpha amino acid residue (CHEBI:83228)
- ATP [ATP(4−)]: CHEBI:30616; formula C10H12N5O13P3, charge -4; SMILES Nc1ncnc2c1ncn2[C@@H]1O[C@H](COP(=O)([O-])OP(=O)([O-])OP(=O)([O-])[O-])[C@@H](O)[C@H]1O
- H2O [water]: CHEBI:15377; formula H2O, charge 0; SMILES O
Right side:
- an [alpha-factor] (outside): GENERIC:11611; reactive part an L-alpha amino acid residue (CHEBI:83228)
- ADP [ADP(3−)]: CHEBI:456216; formula C10H12N5O10P2, charge -3; SMILES Nc1ncnc2c1ncn2[C@@H]1O[C@H](COP(=O)([O-])OP(=O)([O-])[O-])[C@@H](O)[C@H]1O
- phosphate [hydrogenphosphate]: CHEBI:43474; formula HO4P, charge -2; SMILES O=P([O-])([O-])O
- H(+) [hydron]: CHEBI:15378; formula H, charge 1; SMILES [H+]
Reaction SMILES (left to right): *N[C@@H](*)C(*)=O.NC1=NC=NC2=C1N=CN2[C@@H]1O[C@H](COP(=O)([O-])OP(=O)([O-])OP(=O)([O-])[O-])[C@@H](O)[C@H]1O.[H]O[H]>>*N[C@@H](*)C(*)=O.NC1=NC=NC2=C1N=CN2[C@@H]1O[C@H](COP(=O)([O-])OP(=O)([O-])[O-])[C@@H](O)[C@H]1O.O=P([O-])([O-])O.[H+]
Status: approved, transport across a membrane, chemically balanced.
Cross-references: MetaCyc 3.6.3.48-RXN

Enzymes curated in Swiss-Prot (2 proteins, 2 organisms):
- Candida albicans (strain WO-1) (Yeast): HST6, Alpha-factor-transporting ATPase (P53706)
- Saccharomyces cerevisiae (strain ATCC 204508 / S288c) (Baker's yeast): STE6, Alpha-factor-transporting ATPase (P12866)

Literature: PMID:8095825
